Relations of Homo sapiens SLC17A9 in Comparative Toxicogenomics Database, through Pathway Commons

SLC17A9 is affected by (+)-catechin [PMID 24763279]; 2,3,7,8-tetrachlorodibenzodioxine [PMID 20106945, 26290441, 32109520]; aflatoxin B1 [PMID 30157460]; aristolochic acid A [PMID 33212167]; benzo[a]pyrene [PMID 20106945, 21632981, 27901495]; bisphenol A [PMID 30903817]; cisplatin [PMID 27594783]; cyclosporin A [PMID 20106945, 21632981, 25562108]; ethyl methanesulfonate [PMID 23649840]; formaldehyde [PMID 23649840]; hydralazine [PMID 17183730]; ivermectin [PMID 32959892]; methyl methanesulfonate [PMID 23649840]; methylparaben [PMID 34523531]; paracetamol [PMID 21420995, 22230336, 29067470, 33387578]; perfluorooctane-1-sulfonic acid [PMID 27153767]; propylparaben [PMID 34523531]; quercetin [PMID 21632981]; sodium arsenite [PMID 29301061, 32844245, 37682722]; testosterone [PMID 33359661]; urethane [PMID 28818685]; valproic acid [PMID 17183730, 29154799].